Relations of Homo sapiens TTLL12 in Comparative Toxicogenomics Database, through Pathway Commons
Pathway Commons computed the links between genes from records about chemicals. Many just mean that two genes share a chemical or a treatment in the cited papers.

TTLL12 has its expression controlled by FGF2 [PMID 37664457].
TTLL12 has its state changed by OGA.
TTLL12 is affected by 17beta-estradiol [PMID 23019147]; 2,2',4,4'-Tetrabromodiphenyl ether [PMID 31675489]; 2,3,7,8-tetrachlorodibenzodioxine [PMID 22298810]; 2,4-dibromophenyl 2,4,6-tribromophenyl ether [PMID 31675489]; 3,3',5,5'-tetrabromobisphenol A [PMID 31675489]; 4,4'-sulfonyldiphenol [PMID 34186270]; Arsenic [PMID 25304211]; Copper [PMID 20971185]; N(alpha)-methyl-L-tryptophan [PMID 31054353]; all-trans-retinoic acid [PMID 23724009, 33167477]; aristolochic acid A [PMID 33212167]; bisphenol A [PMID 34186270, 37567409]; butan-1-ol [PMID 29432896]; cadmium dichloride [PMID 24527689]; cobalt dichloride [PMID 19320972, 19376846]; decabromodiphenyl ether [PMID 31675489]; diazinon [PMID 22964155]; dicrotophos [PMID 28302478]; enzyme inhibitor [PMID 23301498]; ethyl methanesulfonate [PMID 23649840]; formaldehyde [PMID 23649840]; genistein [PMID 23019147]; ivermectin [PMID 32959892]; lead(0) [PMID 19921347]; methyl methanesulfonate [PMID 23649840].
TTLL12 is affected by paracetamol [PMID 22230336]; phenobarbital [PMID 35881160]; progesterone [PMID 18037150]; ribonucleotide; silicon dioxide [PMID 25895662]; sodium arsenite [PMID 33939924, 34032870]; temozolomide [PMID 31758290]; tunicamycin [PMID 22378314]; urethane [PMID 28818685]; valproic acid [PMID 17292431, 23179753, 25979313, 29154799].
TTLL12 is in a complex with CAPRIN1.